MNXR121954: ornithine N-succinyltransferase

Reaction: succinyl-CoA + L-ornithine = N(2)-succinyl-L-ornithine + H(+) + CoA
Mass and charge balanced.
EC numbers: 2.3.1.109 (arginine N-succinyltransferase)

The same reaction in each source database:
- MetaCyc RXN-7561 (ornithine N-succinyltransferase): L-ornithine + succinyl-CoA => H+ + N2-succinyl-L-ornithine + coenzyme A
- Rhea 65020: succinyl-CoA + L-ornithine = N(2)-succinyl-L-ornithine + CoA + H(+)
- ModelSEED rxn24306 (ornithine N-succinyltransferase; RXN-7561.c): Ornithine + Succinyl-CoA = CoA + H+ + N2-Succinyl-L-ornithine
